Ppargc1a: innate immunity interactions
Curated in InnateDB. Organism: Mus musculus.

- Rela physically associates with Ppargc1a (physical association). anti bait coimmunoprecipitation, myofibroblast cell, heart ventricle, PMID 20211864